(4S,8R,16R)-2,13,16,20-tetrahydroxy-7,9-dioxapentacyclo[10.8.0.0(3,10).0(4,8).0(14,19)]icosa-1(12),2,5,10,13,19-hexaen-18-one (cpd38965) in ModelSEED biochemistry

formula C18H14O7, charge 0; SMILES O=C1C[C@H](O)Cc2c1c(O)c1c(O)c3c(cc1c2O)O[C@H]1OC=C[C@@H]31; InChIKey QATMRPSCQAYYCA-OIROLDLGSA-N

Synonyms: (1'R,2'S,6R)-1,6,9,10-tetrahydroxy-2',5,6,7-tetrahydroanthra[3,2-b]furo[2',1'-d]furan-8(1'H)-one; (4S,8R,16R)-2,13,16,20-tetrahydroxy-7,9-dioxapentacyclo[10.8.0.03,10.04,8.014,19]icosa-1(12),2,5,10,13,19-hexaen-18-one

MetaCyc CPD-23462; ChEBI 150860

Formed in:
- NADPH + 2 H+ + (4S,8R)-2,13,16,20-tetrahydroxy-7,9-dioxapentacyclo[10.8.0.0(3,10).0(4,8).0(14,19)]icosa-1(12),2,5,10,13,16,19-heptaen-18-one <=> NADP + (4S,8R,16R)-2,13,16,20-tetrahydroxy-7,9-dioxapentacyclo[10.8.0.0(3,10).0(4,8).0(14,19)]icosa-1(12),2,5,10,13,19-hexaen-18-one (rxn55651)
Consumed in:
- Acceptor + (4S,8R,16R)-2,13,16,20-tetrahydroxy-7,9-dioxapentacyclo[10.8.0.0(3,10).0(4,8).0(14,19)]icosa-1(12),2,5,10,13,19-hexaen-18-one <=> H2O + Donor-H2 + 16-deoxyversicolorin A (rxn60631)